Caption: Simplified metabolic pathway of acrylonitrile, modified from Leonard et al., 1999. GSH:glutathione, GST: glutathione S-transferase, Hb: haemoglobin.
Paper: Urinary excretion of the acrylonitrile metabolite 2-cyanoethylmercapturic acid is correlated with a variety of biomarkers of tobacco smoke exposure and consumption. Emmanuel Minet, et al. Biomarkers. 2011 Feb;16(1):89-96. PMC3026342, F1
Pathway figure: Simplified metabolic pathway of acrylonitrile, modified from Leonard et al., 1999
